# CCDC88A (coiled-coil and HOOK domain protein 88A)

Organism: Homo sapiens
Source: PhosphoSitePlus regulatory sites

Modified sites with a known effect (5):
- S1417 phosphorylation: INRERQKsLTLTPTR | function: molecular association, regulation; intracellular localization | process: carcinogenesis, induced; cell motility, induced; cell motility, altered; cell motility, inhibited; cytoskeletal reorganization | protein binding: ACTB (induced) | PMID 16139227; 24662825; 30935690
- S1675 phosphorylation: HHKIKTGsPGSEVVT | function: activity, induced; molecular association, regulation | process: cell motility, induced | protein binding: G-alpha(s) (induced); G-alpha i3 (induced); G-alpha i1 (induced) | PMID 26286990; 27621449; 27864364; 31363053
- S1690 phosphorylation: LQQFLEEsNKLTSVQ | function: molecular association, regulation; phosphorylation | process: cell growth, induced; cytoskeletal reorganization; cell motility, inhibited | protein binding: G-alpha(s) (induced); G-alpha i3 (disrupted); G-alpha i1 (disrupted) | note: Akt phosphorylation inhibited | PMID 23509302; 27621449; 31363053
- Y1765 phosphorylation: PRKTEDTyFISSAGK | function: molecular association, regulation; phosphorylation | process: carcinogenesis, induced; exocytosis, induced; cell motility, induced; cytoskeletal reorganization; signaling pathway regulation | protein binding: PIK3R1 (induced) | note: induces Nephrin and AKT phosphorylation, induces PI3K/Akt signaling | PMID 21954290; 26887938; 36822326
- Y1799 phosphorylation: QSKDSNPyATLPRAS | function: molecular association, regulation; intracellular localization; phosphorylation | process: cell differentiation, inhibited; carcinogenesis, induced; cell motility, induced; cytoskeletal reorganization | protein binding: PIK3R1 (induced) | PMID 21954290; 25707853; 26887938; 32307399

Protein type: Actin-binding
UniProt: Q3V6T2
